Relations of Homo sapiens ACP2 in HumanCyc, through Pathway Commons
The pairs below are inferred automatically from reactions and complexes. Any citations are for those, not for the pair itself.

ACP2 catalyses a step that precedes the step catalysed by SULT1C3; SULT1E1.
ACP2 controls consumption of phosphate monoester.
ACP2 controls production of alcohol.